Curated chemical-gene interactions, Comparative Toxicogenomics Database
Organism: Bos taurus

The compound results in increased activity of protein:
- MPO (PMID 17339755)

Compound: Cetrimonium (MeSH D000077286)
